EC 3.4.21.75: Furin (BRENDA) (part 9 of 10)
Reaction: Release of mature proteins from their proproteins by cleavage of -Arg-Xaa-Yaa-Arg-/- bonds, where Xaa can by any amino acid and Yaa is Arg or Lys. Releases albumin, complement component C3 and von Willebrand factor from their respective precursors
Application in Mus musculus: Sox-9 regulates furin during chondrogenesis [Guimont 2007]; medicine (some mutations of H5N1 H5 cleavage sequence fit less well into furin and hence may reduce the high pathogenicity of the H5N1 virus) [Guo 2008]; medicine (interleukin 12 induction of furin plays a role in interferon gamma protein regulation and control of T helper 1 cell differentiation) [Pesu 2006]; medicine (inhibiting furin-like proprotein convertases protects the host from the distinct furin-dependent infections and lay a foundation for novel, host cell-focused therapies against acute diseases) [Shiryaev 2007]; analysis (bioluminogenic probes can specifically image furin activity in xenografted breast cancer tumors in mice) [Dragulescu-Andrasi 2009]; medicine (peptide CMGTINTRTKKC has strong affinity for rhabdomyosarcoma cells in vitro and in vivo, by binding to furin. Treatment of rhabdomyosarcoma cells in mice with doxorubicin coupled to the targeting peptide results in a two-fold increase in therapeutic efficacy compared to doxorubicin treatment alone. Surface-furin binding may be used as novel mechanism for therapeutic cell penetration) [Hajdin 2010]
Names used in Mus musculus: subtilisin-like protein convertase [Anders 2006]; Proprotein convertase [Guimont 2007, Pesu 2006, Shiryaev 2007, Veit 2007, Blanchet 2008, Tian 2010, Ortutay 2015]; sheddase [Veit 2007]; PCSK3 [Gagnon 2009]; proprotein convertase subtilisin/kexin type 3 [Gagnon 2009]; furin belongs to the subtilisin/Kex2p-like proprotein convertases [Tian 2010]; furin [Ortutay 2015]
Organism in Mus musculus: mouse [Henrich 2003]

Protein in Rattus norvegicus: rat SPC3 cDNA expressed in a mouse L cell line [Rufaut 1993]; studied in [Seidah 1993, Stawowy 2004, Mayer 2004, Nagamine 2010, Cousin 2009, Chen 2015, Yang 2013]; rat [Bowler 2002]; Wistar [Fujisawa 2004]; female Sprague-Dawley rats [Kelty 2010]
Natural substrates and products in Rattus norvegicus: probably plays a role in proprotein maturation [Rufaut 1993]; insulin-like growth factor-1 receptor + H2O -> ? (furin-like proprotein convertase activates insulin-like growth factor-1 receptor in vascular smooth muscle cell) [Stawowy 2004]; precursor of transforming growth factor beta + H2O -> ? (precursor of transforming growth factor beta requires cleavage by furin for its activation) [Fujisawa 2004]; full-length (pro)renin receptor + H2O -> soluble (pro)renin receptor + 10 kDa fragment of (pro)renin receptor (i.e. (P)RR, cleavage site at Arg275-X-X-Arg278-/-, no activity with (P)RR mutant R275A/KT/R278A. The soluble form of the (pro)renin receptor generated through intracellular cleavage by furin is secreted in plasma; product: i.e. s(P)RR, a 28 kDa protein) [Cousin 2009]; pro-brain-derived neurotrophic factor + H2O -> mature brain-derived neurotrophic factor + ? [Chen 2015]
Substrates and products in Rattus norvegicus: Protein precursor + H2O -> ? (circulating human proalbumin variants with a mutation at either of the basic amino acids adjacent to the cleavage site are not cleaved) [Rufaut 1993]; Protein precursor + H2O -> ? (cleavage following the prosequence Arg-Gly-Val-Phe-Arg-Arg) [Rufaut 1993]; Protein precursor + H2O -> ? (also cleaves chicken proalbumin after a single arginine residue following the Arg-Asn-Leu-Gln-Arg-Phe-Ala-Arg prosequence) [Rufaut 1993]; Protein precursor + H2O -> ? (proalbumin (human)) [Rufaut 1993]; Pyr-Arg-Thr-Lys-Arg-4-methylcoumarin 7-amide + H2O -> ? [Rufaut 1993]; tert-butoxycarbonyl-Arg-Val-Arg-Arg-4-methylcoumarin 7-amide + H2O -> tert-butoxycarbonyl-Arg-Val-Arg-Arg + 7-amino-4-methylcoumarin [Rufaut 1993]; heparan sulfate 6-O-endosufatase Sulf2 + H2O -> ? (cleavage at arginine 570, located in the consensus sequence for the cleavage by furin-type proprotein convertases. The consensus sequence of the cleavage by furin and PCs is R/K-X-R/K-X-R/K-R-/-X. R, K, X, and denote arginine, lysine, any amino acid. Proteolytic processing of SulfFP2 protein by furin and furin-like proprotein convertases, and activity with Sulf2 truncation and exchange mutants, overview) [Nagamine 2010]; full-length (pro)renin receptor + H2O -> soluble (pro)renin receptor + 10 kDa fragment of (pro)renin receptor (i.e. (P)RR, a 35 kDa protein, cleavage site at Arg275-X-X-Arg278-/-, no activity with (P)RR mutant R275A/KT/R278A; product: i.e. s(P)RR, a 28 kDa protein) [Cousin 2009]
Metals and ions in Rattus norvegicus: Ca2+ (required) [Rufaut 1993]; Ca2+ (maximal activity at: 10 mM) [Rufaut 1993]
Inhibitors (-) in Rattus norvegicus: alpha1-antitrypsin (type Pittsburgh as well as wild type) [Rufaut 1993]; antithrombin [Rufaut 1993]; EDTA [Rufaut 1993]; EGTA [Rufaut 1993]; p-hydroxymercuribenzoate [Rufaut 1993]; furin inhibitor I [Kelty 2010]; alpha1-antitrypsin Portland variant (i.e. alpha1-PDX, inhibits furin and the generation of soluble (pro)renin receptor) [Cousin 2009]; no inhibition by metalloprotease inhibitor GM6001 [Cousin 2009]
Function in Rattus norvegicus: malfunction (furin inhibition leads to a 38% reduction of oocyte release from ovaries, overview) [Kelty 2010]; physiological function (furin is responsible for the shedding of the endogenous (pro)renin receptor, (P)RR, it generates the soluble form of (P)RR, in cultured cells) [Cousin 2009]; malfunction (furin inhibition reduces brain-derived neurotrophic factor maturation and secretion) [Chen 2015]; physiological function (furin is upregulated and cleaves certain substrates during hypoxia in cancer cells, the enzyme mediates brain-derived neurotrophic factor upregulation in cultured rat astrocytes exposed to oxygen-glucose deprivation. Maturation of brain-derived neurotrophic factor in astrocytes requires furin-mediated endoproteolytic processing of the precursor protein pro-brain-derived neurotrophic factor to brain-derived neurotrophic factor) [Chen 2015]; evolution (furin is a member of the subtilisin-like proteases and belongs to the proprotein convertase subtilisin/kexin-like proteases, subgroup PCSK3) [Yang 2013]; malfunction (furin siRNA significantly increases apoptosis of the granulosa cells from large antral/preovulatory follicles, in part via downregulation of the anti-apoptotic proteins, XIAP and p-AKT. On the contrary, furin siRNA markedly decreases proliferation of granulosa cells based on the downregulation of proliferation cell nuclear antigen) [Yang 2013]; metabolism (the enzyme activates large numbers of proprotein substrates and is ubiquitously expressed and implicated in many physiological and pathological processes) [Yang 2013]; physiological function (furin may play an important role in regulating apoptosis and proliferation of granulosa cells, role of furin in the development of granulosa cells during folliculogenesis, overview) [Yang 2013]
Expression in Rattus norvegicus: up-regulated (the enzyme is induced by forskolin and amphiregulin, periovulatory furin expression is also increased by human chorionic gondotropin in follicles, overview) [Kelty 2010]; up-regulated (the enzyme is upregulated and cleaves certain substrates during hypoxia in cancer cells. In oxygen-glucose deprivation, expression of the enzyme and of brain-derived neurotrophic factor is upregulated) [Chen 2015]
Localisation in Rattus norvegicus: endosome (basolateral) [Mayer 2004]; Golgi apparatus [Mayer 2004, Cousin 2009]; intracellular [Cousin 2009]
Source tissue in Rattus norvegicus: vascular smooth muscle cell [Stawowy 2004, Cousin 2009]; hepatocyte [Mayer 2004]; chief cell [Fujisawa 2004]; gastric mucosa (chief cells, coordinated decrease of pepsinogen, furin, and transforming growth factor beta) [Fujisawa 2004]; ovarian follicle [Kelty 2010]; ovary (expression and regulation of furin in ovarian tissue, injection of equine and human chorionic gondotropin, overview) [Kelty 2010]; astrocyte (primary cortical) [Chen 2015]; brain [Chen 2015]; granulosa cell (primary) [Yang 2013]; furin is highly expressed in granulosa cells and oocytes of the ovary with very limited expression in other ovarian cells such as the epithelial, stromal or theca cells [Yang 2013]; oocyte [Yang 2013]; ovary [Yang 2013]
Subunits in Rattus norvegicus: 3 MW forms: MW 64000, 75000 and 86000, SDS-PAGE, COOH-terminal truncation is responsible for the different molecular mass forms [Rufaut 1993]
pH optimum in Rattus norvegicus: 6 (tert-butyloxycarbonyl-Arg-Val-Arg-Arg-4-methylcoumarin 7-amide) [Rufaut 1993]; 7.5 (assay at) [Chen 2015]
Temperature optimum in Rattus norvegicus: 37 °C (assay at) [Chen 2015]
Names used in Rattus norvegicus: one of a group of subtilisin homologues structurally and functionally similar to kexin [Seidah 1993]; at least 3 related enzymes are recognized in mammals: PC2, PC3, identical with PC1and PC4, which have somewhat different specificities, the integral membrane protein furin may be of ancient origin, possibly ancestral to the secretory granule processing enzymes lacking transmembrane domains, such as PC2 and PC3 [Seidah 1993]; FUR [Kelty 2010]; PACE [Kelty 2010]; PCSK3 [Kelty 2010]; proprotein convertase subtilisin/kexin type3 [Kelty 2010]

Protein in synthetic construct: studied in [Kusakabe 2007, Worachartcheewan 2009, Ozden 2008, Han 2008]
Substrates and products in synthetic construct: chimeric transforming growth factor-beta1/beta2 + H2O -> ? (consists of the transforming growth factor-beta1 LAP region, the transforming growth factor-beta2 cleavage site and the transforming growth factor-beta2 mature peptide) [Kusakabe 2007]; chimeric transforming growth factor-beta1/beta2 + H2O -> ? (efficiently cleaved) [Kusakabe 2007]; regular (short) form of transforming growth factor-beta2 and its spliced variant with an additional exon (long form) are insensitive to furin [Kusakabe 2007]; transforming growth factor-beta2 and its spliced variant with an additional exon (long form) are insensitive to furin. Transforming growth factor-beta2 is only inefficiently cleaved as a consequence of the isoform specific characteristics of its latency-associated peptide region structures [Kusakabe 2007]; anthrax protective antigen + H2O -> ? [Worachartcheewan 2009]; viral precursor protein E3E2 -> ? (processes E3E2 from African Chikungunya virus strain at the HRQRR642ST site, whereas a Chikungunya virus strain of Asian origin is cleaved at site RRQRR642SI) [Ozden 2008]
Inhibitors (-) in synthetic construct: (1R,3S,4S,6R)-4-(2-carbamimidoylhydrazinyl)-6-guanidinocyclohexane-1,3-diyl bis(3-guanidinophenylcarbamate) [Worachartcheewan 2009]; (1R,3S,4S,6R)-4-(2-carbamimidoylhydrazinyl)-6-guanidinocyclohexane-1,3-diyl bis(4-guanidinophenylcarbamate) [Worachartcheewan 2009]; 1-[(1R,2R,4S,5S)-2,4-bis(4-carbamimidamidophenoxy)-5-[(4-carbamimidamidophenyl)amino]cyclohexyl]guanidine [Worachartcheewan 2009]; 1-[4-([(1S,2S,4R,5R)-5-carbamimidamido-2,4-bis[(4-carbamimidamidonaphthalen-1-yl)oxy]cyclohexyl]amino)naphthalen-1-yl]guanidine [Worachartcheewan 2009]; 2-((1S,2S,4R,5R)-2,4-bis(2,4-diguanidinophenoxy)-5-guanidinocyclohexyl)hydrazinecarboximidamide [Worachartcheewan 2009]; 2-((1S,2S,4R,5R)-2-(2,4-diguanidinophenoxy)-5-guanidino-4-(4-guanidinonaphthalen-1-yloxy)cyclohexyl)hydrazinecarboximidamide [Worachartcheewan 2009]; 2-((1S,2S,4R,5R)-2-(2,4-diguanidinophenoxy)-5-guanidino-4-(4-guanidinophenoxy)cyclohexyl)hydrazinecarboximidamide [Worachartcheewan 2009]; 2-((1S,2S,4R,5R)-2-(2-amino-4-guanidinophenoxy)-5-guanidino-4-(4-guanidinonaphthalen-1-yloxy)cyclohexyl)hydrazinecarboximidamide [Worachartcheewan 2009]; 2-((1S,2S,4R,5R)-5-guanidino-2,4-bis(4-guanidinonaphthalen-1-yloxy)cyclohexyl)hydrazinecarboximidamide [Worachartcheewan 2009]; 2-((1S,2S,4R,5R)-5-guanidino-2,4-bis(4-guanidinophenoxy)cyclohexyl)hydrazinecarboximidamide [Worachartcheewan 2009]; 2-((1S,2S,4R,5R)-5-guanidino-2,4-bis(5-guanidinopyridin-2-yloxy)cyclohexyl)hydrazinecarboximidamide [Worachartcheewan 2009]; 2-((1S,2S,4R,5R)-5-guanidino-4-(4-guanidinonaphthalen-1-yloxy)-2-(4-guanidinophenoxy)cyclohexyl)hydrazinecarboximidamide [Worachartcheewan 2009]; compounds 2-((1S,2S,4R,5R)-5-guanidino-2,4-bis(2-guanidinophenoxy)cyclohexyl)hydrazinecarboximidamide, 2-((1S,2S,4R,5R)-5-guanidino-2,4-bis(3-guanidinopyridin-2-yloxy)cyclohexyl)hydrazinecarboximidamide, 2-((1S,2S,4R,5R)-5-guanidino-2,4-bis(3-guanidinopyridin-4-yloxy)cyclohexyl)hydrazinecarboximidamide, 2-((1S,2S,4R,5R)-2,4-bis(2-amino-1H-benzo[d]imidazol-6-yloxy)-5-guanidinocyclohexyl)hydrazinecarboximidamide, 2-((1S,2S,4R,5R)-5-guanidino-2,4-bis(pyridin-2-yloxy)cyclohexyl)hydrazinecarboximidamide and (1R,3S,4S,6R)-4-(2-carbamimidoylhydrazinyl)-6-guanidinocyclohexane-1,3-diyl bis(2-guanidinophenylcarbamate) do not inhibit [Worachartcheewan 2009]; Chloroquine (weakly affects proprotein convertase activity and E3E2 processing. Additive inhibitory effect of chloroquine and decanoyl-RVKR-chloromethyl ketone on viral infection) [Ozden 2008]
Inhibitors (-) in synthetic construct: decanoyl-RVKR-chloromethyl ketone (furin inhibitor, inhibits E3E2 cleavage. Additive inhibitory effect of chloroquine and decanoyl-RVKR-chloromethyl ketone on viral infection) [Ozden 2008]
Ki in synthetic construct: 0.000006 mM for 2-((1S,2S,4R,5R)-5-guanidino-4-(4-guanidinonaphthalen-1-yloxy)-2-(4-guanidinophenoxy)cyclohexyl)hydrazinecarboximidamide [Worachartcheewan 2009]; 0.000012 mM for 2-((1S,2S,4R,5R)-5-guanidino-2,4-bis(4-guanidinophenoxy)cyclohexyl)hydrazinecarboximidamide [Worachartcheewan 2009]; 0.000022 mM for 2-((1S,2S,4R,5R)-2-(2-amino-4-guanidinophenoxy)-5-guanidino-4-(4-guanidinonaphthalen-1-yloxy)cyclohexyl)hydrazinecarboximidamide [Worachartcheewan 2009]; 0.000042 mM for 2-((1S,2S,4R,5R)-5-guanidino-2,4-bis(5-guanidinopyridin-2-yloxy)cyclohexyl)hydrazinecarboximidamide [Worachartcheewan 2009]; 0.000046 mM for 1-[(1R,2R,4S,5S)-2,4-bis(4-carbamimidamidophenoxy)-5-[(4-carbamimidamidophenyl)amino]cyclohexyl]guanidine [Worachartcheewan 2009]; 0.000069 mM for 2-((1S,2S,4R,5R)-5-guanidino-2,4-bis(4-guanidinonaphthalen-1-yloxy)cyclohexyl)hydrazinecarboximidamide [Worachartcheewan 2009]; 0.000089 mM for 2-((1S,2S,4R,5R)-2-(2,4-diguanidinophenoxy)-5-guanidino-4-(4-guanidinophenoxy)cyclohexyl)hydrazinecarboximidamide [Worachartcheewan 2009]; 0.000169 mM for 2-((1S,2S,4R,5R)-2,4-bis(2,4-diguanidinophenoxy)-5-guanidinocyclohexyl)hydrazinecarboximidamide [Worachartcheewan 2009]; 0.000404 mM for 2-((1S,2S,4R,5R)-2-(2,4-diguanidinophenoxy)-5-guanidino-4-(4-guanidinonaphthalen-1-yloxy)cyclohexyl)hydrazinecarboximidamide [Worachartcheewan 2009]; 0.000423 mM for 1-[4-([(1S,2S,4R,5R)-5-carbamimidamido-2,4-bis[(4-carbamimidamidonaphthalen-1-yl)oxy]cyclohexyl]amino)naphthalen-1-yl]guanidine [Worachartcheewan 2009]; 0.000812 mM for (1R,3S,4S,6R)-4-(2-carbamimidoylhydrazinyl)-6-guanidinocyclohexane-1,3-diyl bis(4-guanidinophenylcarbamate) [Worachartcheewan 2009]; 0.001768 mM for (1R,3S,4S,6R)-4-(2-carbamimidoylhydrazinyl)-6-guanidinocyclohexane-1,3-diyl bis(3-guanidinophenylcarbamate) [Worachartcheewan 2009]
KM in synthetic construct: 0.000036 mM for viral precursor protein E3E2 (R64A mutant peptide of E3E2 from Asian Chikungunya virus strain) [Ozden 2008]; 0.000122 mM for viral precursor protein E3E2 (wild-type E3E2 from Asian Chikungunya virus strain) [Ozden 2008]
Localisation in synthetic construct: membrane [Ozden 2008]; soluble [Ozden 2008]; endosome (furin localizes to endosomes when Mint3 expression is knocked down) [Han 2008]; Golgi apparatus (interaction between the phosphotyrosine-binding domain of Mint3 and the acidic peptide signal in the cytoplasmic domain of furin regulates the specific localization of furin in the trans-Golgi network. The phosphotyrosine-binding domain of Mint3 is essential for furin-Mint3 interaction) [Han 2008]; membrane (knockdown of Mint3 increases the distribution of furin at the membrane) [Han 2008]
Variants in synthetic construct: DELTA759-780 (furin mutant lacking both the YKGL motif and the acidic cluster, shows low-affinity interactions with Mint3) [Han 2008]; DELTA769-780 (furin mutant with a deleted acidic cluster, shows low-affinity interactions with Mint3) [Han 2008]; the binding efficiency of the furin mutants LI/AN Y/A and LI/AN F/N Y/A to Mint3 decrease [Han 2008]
Molecular weight in synthetic construct: 90000 Da (immunoprecipitation, mature form of furin) [Han 2008]; 96000 Da (immunoprecipitation, proprotein furin) [Han 2008]
Cloning in synthetic construct: membrane-bound or soluble furin transiently expressed in HEK-293 cells [Ozden 2008]; plasmid pCMV-furin expressed in HeLa cells. Catalytic domain, P domain and cytoplasmic domain of furin subcloned from full-length pCMV-furin and ligated in-frame to the C-terminus of GST using the PGEX-6P system [Han 2008]
Application in synthetic construct: drug development (good prospect of using quantitative structure-activity relationship models for the rational design of novel therapeutic furin inhibitors toward anthrax and furin-dependent diseases) [Worachartcheewan 2009]
Names used in synthetic construct: furin convertase [Kusakabe 2007]; Proprotein convertase [Kusakabe 2007, Ozden 2008, Han 2008]

Protein in Saccharomyces cerevisiae: yeast [Komiyama 2000, Liu 2004]
Inhibitors (-) in Saccharomyces cerevisiae: Eglin c (engineered variants) [Komiyama 2000]; eglin c Arg replaced with Asp at P3 [Liu 2004]; eglin c mutant D42R [Liu 2004]; eglin c mutant L45R [Liu 2004]; eglin variant M1 RVTR [Liu 2004]; eglin variant M2 RVKR [Liu 2004]; eglin variant M3 RVTRDERY [Liu 2004]; eglin variant M4 RVTRDRRY [Liu 2004]; eglin variant M5 RVTRDLDY [Liu 2004]; eglin variant M6 RVTRDLRR [Liu 2004]; eglin variant M7 RVTRDLRE [Liu 2004]; eglin variant M8 RVTRDARY [Liu 2004]
Ki in Saccharomyces cerevisiae: 0.0000016 mM for eglin variant M2 RVKR (pH 7.5, 37°C) [Liu 2004]; 0.0000078 mM for eglin variant M5 RVTRDLDY (pH 7.5, 37°C) [Liu 2004]; 0.0000078 mM for eglin c mutant Arg replaced with Asp at P3 (pH 7.5, 37°C) [Liu 2004]; 0.00002 mM for eglin variant M8 RVTRDARY (pH 7.5, 37°C) [Liu 2004]; 0.000023 mM for eglin c mutant L45R (pH 7.5, 37°C) [Liu 2004]; 0.000023 mM for eglin c mutant D42R (pH 7.5, 37°C) [Liu 2004]; 0.000023 mM for eglin variant M1 RVTR (pH 7.5, 37°C) [Liu 2004]; 0.000039 mM for eglin variant M7 RVTRDLRE (pH 7.5, 37°C) [Liu 2004]; 0.000047 mM for eglin variant M6 RVTRDLRR (pH 7.5, 37°C) [Liu 2004]; 0.0003 mM for eglin variant M4 RVTRDRRY (pH 7.5, 37°C) [Liu 2004]; 0.00092 mM for eglin variant M3 RVTRDERY (pH 7.5, 37°C) [Liu 2004]
Localisation in Saccharomyces cerevisiae: Golgi apparatus (trans Golgi network) [Liu 2004]

Protein in Cryptosporidium parvum: studied in [Wanyiri 2007]
Substrates and products in Cryptosporidium parvum: gp40/15 + H2O -> gp40 + gp15 (putative furin cleavage site RSRR) [Wanyiri 2007]; gp40/15 subtype 1e + H2O -> gp40 + gp15 (RSRR sequence is replaced by ISKR, has an alternative furin cleavage site at KSISKR2) [Wanyiri 2007]; mutation in the RSRR cleavage site prevents processing of gp40/15 [Wanyiri 2007]; t-butyloxycarbonyl-Arg-Val-Arg-Arg-7-amido-4-methylcoumarin + H2O -> ? [Wanyiri 2007]
Activators (+) in Cryptosporidium parvum: Ca2+ (parasite expresses a Ca2+ dependent, furin-like protease activity) [Wanyiri 2007]
Inhibitors (-) in Cryptosporidium parvum: 1,10-phenanthroline [Wanyiri 2007]; 4-(2-aminoethyl)benzenesulphonyl fluoride [Wanyiri 2007]; decanoyl-Arg-Val-Lys-Arg-chloromethylketone (most inhibitory, inhibits Cryptosporidium parvum infection of HCT-8 cells in a dose-dependent manner, with ca. 50% inhibition occurring at a concentration of 0.01 mM) [Wanyiri 2007]; EDTA (97% inhibition, Ca2+ can reverse the inhibitory effect) [Wanyiri 2007]; EGTA [Wanyiri 2007]; Glu-Gly-Arg-chloromethylketone (poor inhibitor) [Wanyiri 2007]; leupeptin [Wanyiri 2007]; aprotinin has no effect on furin-like protease activity [Wanyiri 2007]; N-tosyl-L-lysine chloromethyl ketone [Wanyiri 2007]; Phe-Pro-Arg-chloromethylketone (poor inhibitor) [Wanyiri 2007]; phenylmethylsulfonyl fluoride [Wanyiri 2007]
KM in Cryptosporidium parvum: 0.01517 mM for t-butyloxycarbonyl-Arg-Val-Arg-Arg-7-amido-4-methylcoumarin [Wanyiri 2007]
Source tissue in Cryptosporidium parvum: lysate [Wanyiri 2007]
pH optimum in Cryptosporidium parvum: 7 [Wanyiri 2007]
pH range in Cryptosporidium parvum: 4-8 [Wanyiri 2007]
Application in Cryptosporidium parvum: medicine (furin-like protease activity may be involved in mediating host-parasite interactions. Inhibition of infection is due to an effect on the parasite-derived furin activity rather than the host cell furin) [Wanyiri 2007]
Names used in Cryptosporidium parvum: furin-like protease [Wanyiri 2007]

Protein in Bos taurus: studied in [Creemers 1995, Cieplik 1998, Geiselhart 2004]
Natural substrates and products in Bos taurus: feline foamy virus Env glycoprotein precursor + H2O -> mature feline foamy virus leader protein Elp + SU protein + TM protein [Geiselhart 2004]
Substrates and products in Bos taurus: FPV precursor molecule HA0 + H2O -> subunit HA1 + subunit HA2 [Cieplik 1998]; LRR peptidyl-7-amido-4-methyl-coumarin is no substrate [Cieplik 1998]; peptidyl-7-amido-4-methyl-coumarin + H2O -> 7-amino-4-methyl-coumarin + peptide [Cieplik 1998]; RTKR 4-methyl-coumarin 7-amide + H2O -> 7-amino-4-methyl-coumarin + RTKR [Cieplik 1998]; feline foamy virus Env glycoprotein precursor + H2O -> mature feline foamy virus leader protein Elp + SU protein + TM protein (the furin consensus site RRRR-/-D is located between the feline foamy virus Env residues 127 and 128) [Geiselhart 2004]
Metals and ions in Bos taurus: Ca2+ (activated between 0.1 and 10 mM, optimum at about 1 mM) [Cieplik 1998]
Inhibitors (-) in Bos taurus: chymostatin [Cieplik 1998]; CuSO4 [Cieplik 1998]; EDTA [Cieplik 1998]; HgCl2 [Cieplik 1998]; iodoacetamide (about 50% inhibition) [Cieplik 1998]; largely unaffected by aprotinin, leupeptin, pepstatin A, [4-amidino-phenyl]-methansulfonylfluoride, (4-[2-aminoethyl]-benzolsulfonylfluoride), phosphoramidon, bestatin, phenylmethylsulfonylfluoride, and antipain [Cieplik 1998]; ZnCl2 [Cieplik 1998]
Localisation in Bos taurus: Golgi trans-face (cleavage of the furin propeptide occurs in the endoplasmic reticulum and is necessary but not sufficient for transport of furin out of this compartment) [Creemers 1995]
pH optimum in Bos taurus: 6.5-7.5 [Cieplik 1998]
pH range in Bos taurus: 6-11 [Cieplik 1998]
Thermal stability in Bos taurus: 40 °C (rapidly inactivated by increasing temperatures above) [Cieplik 1998]
Cloning in Bos taurus: recombinant Bfurin expressed in Sf9 cells [Cieplik 1998]
Names used in Bos taurus: Bfurin [Cieplik 1998]

Protein in Spodoptera frugiperda: Q26489 [Cieplik 1998]
Natural substrates and products in Spodoptera frugiperda: plays an important role in posttranslatioal protein processing [Cieplik 1998]
Substrates and products in Spodoptera frugiperda: FPV precursor molecule HA0 + H2O -> subunit HA1 + subunit HA2 [Cieplik 1998]; LRR peptidyl-7-amido-4-methyl-coumarin is no substrate [Cieplik 1998]; peptidyl-7-amido-4-methyl-coumarin + H2O -> 7-amino-4-methyl-coumarin + peptide [Cieplik 1998]; RTKR 4-methyl-coumarin 7-amide + H2O -> 7-amino-4-methyl-coumarin + RTKR [Cieplik 1998]
Metals and ions in Spodoptera frugiperda: Ca2+ (activated at concentrations below 0.01 mM) [Cieplik 1998]
Inhibitors (-) in Spodoptera frugiperda: chymostatin [Cieplik 1998]; CuSO4 [Cieplik 1998]; EDTA [Cieplik 1998]; HgCl2 [Cieplik 1998]; iodoacetamide (about 50% inhibition) [Cieplik 1998]; largely unaffected by aprotinin, leupeptin, pepstatin A, [4-amidino-phenyl]-methansulfonylfluoride, (4-[2-aminoethyl]-benzolsulfonylfluoride), phosphoramidon, bestatin, phenylmethylsulfonylfluoride, and antipain [Cieplik 1998]; ZnCl2 [Cieplik 1998]
Localisation in Spodoptera frugiperda: Golgi apparatus (trans Golgi network) [Cieplik 1998]
pH optimum in Spodoptera frugiperda: 7.5-9 [Cieplik 1998]
pH range in Spodoptera frugiperda: 6-11 [Cieplik 1998]
Thermal stability in Spodoptera frugiperda: 60 °C (stable up to) [Cieplik 1998]
Cloning in Spodoptera frugiperda: cDNA sequenced, cloned from a cDNA library of Sf9 cells, overexpressed from a baculovirus vector in Sf9 cells [Cieplik 1998]
Names used in Spodoptera frugiperda: Sfurin [Cieplik 1998]

References:
[Creemers 1995] Creemers, J.W.M.; Vey, M.; Schäfer, W.; Ayoubi, T.A.Y.; Roebroek, A.J.M.; Klenk, H.D.; Garten, W.; van de Ven, W.J.M. Endoproteolytic cleavage of its propeptide is a prerequisite for efficient transport of furin out of the endoplasmic reticulum (1995), J. Biol. Chem., 270, 2695-2702.
[Rufaut 1993] Rufaut, N.W.; Brennan, S.O.; Hakes, D.J.; Dixon, J.E.; Birch, N.P. Purification and characterization of the candidate prohormone-processing enzyme SPC3 produced in a mouse L cell line [published erratum appears in J Biol Chem 1994 Apr 29;269(17):13056] (1993), J. Biol. Chem., 268, 20291-20298.
[Seidah 1993] Seidah, N.G.; Day, R.; Chretien, M. The family of pro-hormone and pro-protein convertases (1993), Biochem. Soc. Trans., 21, 685-691.
[Komiyama 2000] Komiyama, T.; Fuller, R.S. Engineered eglin c variants inhibit yeast and human proprotein processing proteases, Kex2 and furin (2000), Biochemistry, 39, 15156-15165.
[Cieplik 1998] Cieplik, M.; Klenk, H.D.; Garten, W. Identification and characterization of spodoptera frugiperda furin: a thermostable subtilisin-like endopeptidase (1998), Biol. Chem., 379, 1433-1440.
[Liu 2004] Liu, Z.X.; Fei, H.; Chi, C.W. Two engineered eglin c mutants potently and selectively inhibiting kexin or furin (2004), FEBS Lett., 556, 116-120.
[Bowler 2002] Bowler, R.P.; Nicks, M.; Olsen, D.A.; Thogersen, I.B.; Valnickova, Z.; Hojrup, P.; Franzusoff, A.; Enghild, J.J.; Crapo, J.D. Furin proteolytically processes the heparin-binding region of extracellular superoxide dismutase (2002), J. Biol. Chem., 277, 16505-16511.
[Henrich 2003] Henrich, S.; Cameron, A.; Bourenkov, G.P.; Kiefersauer, R.; Huber, R.; Lindberg, I.; Bode, W.; Than, M.E. The crystal structure of the proprotein processing proteinase furin explains its stringent specificity (2003), Nat. Struct. Biol., 10, 520-526.
[Stawowy 2004] Stawowy, P.; Kallisch, H.; Kilimnik, A.; Margeta, C.; Seidah, N.G.; Chretien, M.; Fleck, E.; Graf, K. Proprotein convertases regulate insulin-like growth factor 1-induced membrane-type 1 matrix metalloproteinase in VSMCs via endoproteolytic activation of the insulin-like growth factor-1 receptor (2004), Biochem. Biophys. Res. Commun., 321, 531-538.
[Mayer 2004] Mayer, G.; Boileau, G.; Bendayan, M. The proprotein convertase furin colocalizes with caveolin-1 in the Golgi apparatus and endosomes of hepatocytes (2004), Cell Tissue Res., 316, 55-63.
[Fujisawa 2004] Fujisawa, T.; Kamimura, H.; Hosaka, M.; Torii, S.; Izumi, T.; Kuwano, H.; Takeuchi, T. Functional localization of proprotein-convertase furin and its substrate TGFb in EGF receptor-expressing gastric chief cells (2004), Growth Factors, 22, 51-59.
[Geiselhart 2004] Geiselhart, V.; Bastone, P.; Kempf, T.; Schnolzer, M.; Lochelt, M. Furin-mediated cleavage of the feline foamy virus Env leader protein (2004), J. Virol., 78, 13573-13581.
[Anders 2006] Anders, L.; Mertins, P.; Lammich, S.; Murgia, M.; Hartmann, D.; Saftig, P.; Haass, C.; Ullrich, A. Furin-, ADAM 10-, and gamma-secretase-mediated cleavage of a receptor tyrosine phosphatase and regulation of beta-catenins transcriptional activity (2006), Mol. Cell. Biol., 26, 3917-3934.
[Guimont 2007] Guimont, P.; Grondin, F.; Dubois, C.M. Sox9-dependent transcriptional regulation of the proprotein convertase furin (2007), Am. J. Physiol. Cell Physiol., 293, C172-C183.
[Guo 2008] Guo, X.L.; Li, L.; Wei, D.Q.; Zhu, Y.S.; Chou, K.C. Cleavage mechanism of the H5N1 hemagglutinin by trypsin and furin (2008), Amino Acids, 35, 375-382.
[Pesu 2006] Pesu, M.; Muul, L.; Kanno, Y.; OShea, J.J. Proprotein convertase furin is preferentially expressed in T helper 1 cells and regulates interferon gamma (2006), Blood, 108, 983-985.
[Wanyiri 2007] Wanyiri, J.W.; OConnor, R.; Allison, G.; Kim, K.; Kane, A.; Qiu, J.; Plaut, A.G.; Ward, H.D. Proteolytic processing of the Cryptosporidium glycoprotein gp40/15 by human furin and by a parasite-derived furin-like protease activity (2007), Infect. Immun., 75, 184-192.
[Shiryaev 2007] Shiryaev, S.A.; Remacle, A.G.; Ratnikov, B.I.; Nelson, N.A.; Savinov, A.Y.; Wei, G.; Bottini, M.; Rega, M.F.; Parent, A.; Desjardins, R.; Fugere, M.; Day, R.; Sabet, M.; Pellecchia, M.; Liddington, R.C.; Smith, J.W.; Mustelin, T.; Guiney, D.G.; Lebl, M.; Strongin, A.Y. Targeting host cell furin proprotein convertases as a therapeutic strategy against bacterial toxins and viral pathogens (2007), J. Biol. Chem., 282, 20847-20853.
[Veit 2007] Veit, G.; Zimina, E.P.; Franzke, C.W.; Kutsch, S.; Siebolds, U.; Gordon, M.K.; Bruckner-Tuderman, L.; Koch, M. Shedding of collagen XXIII is mediated by furin and depends on the plasma membrane microenvironment (2007), J. Biol. Chem., 282, 27424-27435.
[Kusakabe 2007] Kusakabe, M.; Cheong, P.; Nikfar, R.; McLennan, I.S.; Koishi, K. The structure of the TGF-beta latency associated peptide region determines the ability of the proprotein convertase furin to cleave TGF-beta s (2007), J. Cell. Biochem., 103, 311-320.
[Blanchet 2008] Blanchet, M.H.; Le Good, J.A.; Mesnard, D.; Oorschot, V.; Baflast, S.; Minchiotti, G.; Klumperman, J.; Constam, D.B. Cripto recruits Furin and PACE4 and controls Nodal trafficking during proteolytic maturation (2008), EMBO J., 27, 2580-2591.
[Worachartcheewan 2009] Worachartcheewan, A.; Nantasenamat, C.; Naenna, T.; Isarankura-Na-Ayudhya, C.; Prachayasittikul, V. Modeling the activity of furin inhibitors using artificial neural network (2009), Eur. J. Med. Chem., 44, 1664-1673.
[Ozden 2008] Ozden, S.; Lucas-Hourani, M.; Ceccaldi, P.E.; Basak, A.; Valentine, M.; Benjannet, S.; Hamelin, J.; Jacob, Y.; Mamchaoui, K.; Mouly, V.; Despres, P.; Gessain, A.; Butler-Browne, G.; Chretien, M.; Tangy, F.; Vidalain, P.O.; Seidah, N.G. Inhibition of Chikungunya virus infection in cultured human muscle cells by furin inhibitors: impairment of the maturation of the E2 surface glycoprotein (2008), J. Biol. Chem., 283, 21899-21908.
[Han 2008] Han, J.; Wang, Y.; Wang, S.; Chi, C. Interaction of Mint3 with Furin regulates the localization of Furin in the trans-Golgi network (2008), J. Cell Sci., 121, 2217-2223.
[Gagnon 2009] Gagnon, J.; Mayne, J.; Mbikay, M.; Woulfe, J.; Chretien, M. Expression of PCSK1 (PC1/3), PCSK2 (PC2) and PCSK3 (furin) in mouse small intestine (2009), Regul. Pept., 152, 54-60.
[Nagamine 2010] Nagamine, S.; Keino-Masu, K.; Shiomi, K.; Masu, M. Proteolytic cleavage of the rat heparan sulfate 6-O-endosulfatase SulfFP2 by furin-type proprotein convertases (2010), Biochem. Biophys. Res. Commun., 391, 107-112.
[Dragulescu-Andrasi 2009] Dragulescu-Andrasi, A.; Liang, G.; Rao, J. In vivo bioluminescence imaging of furin activity in breast cancer cells using bioluminogenic substrates (2009), Bioconjug. Chem., 20, 1660-1666.
[Kelty 2010] Kelty, B.P.; Curry, T.E. Ovarian furin (proprotein convertase subtilisin/kexin type3): expression, localization, and potential role in ovulation in the rat (2010), Biol. Reprod., 83, 147-154.
[Cousin 2009] Cousin, C.; Bracquart, D.; Contrepas, A.; Corvol, P.; Muller, L.; Nguyen, G. Soluble form of the (pro)renin receptor generated by intracellular cleavage by furin is secreted in plasma (2009), Hypertension, 53, 1077-1082.
[Tian 2010] Tian, S.; Jianhua, W. Comparative study of the binding pockets of mammalian proprotein convertases and its implications for the design of specific small molecule inhibitors (2010), Int. J. Biol. Sci., 6, 89-95.
[Hajdin 2010] Hajdin, K.; DAlessandro, V.; Niggli, F.K.; Schaefer, B.W.; Bernasconi, M. Furin targeted drug delivery for treatment of rhabdomyosarcoma in a mouse model (2010), PLoS ONE, 5, e10445.
[Chen 2015] Chen, Y.; Zhang, J.; Deng, M. Furin mediates brain-derived neurotrophic factor upregulation in cultured rat astrocytes exposed to oxygen-glucose deprivation (2015), J. Neurosci. Res., 93, 189-194.
[Yang 2013] Yang, X.; Wang, Q.; Gao, Z.; Zhou, Z.; Peng, S.; Chang, W.L.; Lin, H.Y.; Zhang, W.; Wang, H. Proprotein convertase furin regulates apoptosis and proliferation of granulosa cells in the rat ovary (2013), PLoS ONE, 8, e50479.
[Ortutay 2015] Ortutay, Z.; Oksanen, A.; Aittomaeki, S.; Ortutay, C.; Pesu, M. Proprotein convertase furin regulates T cell receptor-induced transactivation (2015), J. Leukoc. Biol., 98, 73-83 .